# HOXA10
Type: protein
Organism: Homo sapiens
Identifier: P31260
Protein name: Homeobox protein Hox-A10

Targets:
1. HOXA10 increases the expression of EMX2 by transcriptional regulation (indirect). PMID 15494461
2. HOXA10 increases the expression of MYCN by transcriptional regulation (indirect). PMID 21261500
3. HOXA10 increases the expression of MYLK by transcriptional regulation. PMID 15886193
4. HOXA10 represses the expression of IGFBP1 by transcriptional regulation (indirect). PMID 17350963
5. HOXA10 represses the expression of MEF2C by transcriptional regulation (indirect). PMID 21261500
6. HOXA10 represses the expression of PHGDH by transcriptional regulation (indirect). PMID 19778996